RHEA:80139: 1,2-dinitroglycerol + NADPH = 2-nitroglycerol + nitrite + NADP(+)

Left side:
- 1,2-dinitroglycerol: CHEBI:18898; formula C3H6N2O7, charge 0; SMILES O=[N+]([O-])OCC(CO)O[N+](=O)[O-]
- NADPH [NADPH(4−)]: CHEBI:57783; formula C21H26N7O17P3, charge -4; SMILES NC(=O)C1=CN([C@@H]2O[C@H](COP(=O)([O-])OP(=O)([O-])OC[C@H]3O[C@@H](n4cnc5c(N)ncnc54)[C@H](OP(=O)([O-])[O-])[C@@H]3O)[C@@H](O)[C@H]2O)C=CC1
Right side:
- 2-nitroglycerol [2-mononitroglycerol]: CHEBI:19720; formula C3H7NO5, charge 0; SMILES O=[N+]([O-])OC(CO)CO
- nitrite: CHEBI:16301; formula NO2, charge -1; SMILES O=N[O-]
- NADP(+) [NADP(3−)]: CHEBI:58349; formula C21H25N7O17P3, charge -3; SMILES NC(=O)c1ccc[n+]([C@@H]2O[C@H](COP(=O)([O-])OP(=O)([O-])OC[C@H]3O[C@@H](n4cnc5c(N)ncnc54)[C@H](OP(=O)([O-])[O-])[C@@H]3O)[C@@H](O)[C@H]2O)c1
Reaction SMILES (left to right): O=[N+]([O-])OCC(CO)O[N+](=O)[O-].NC(=O)C1=CN([C@@H]2O[C@H](COP(=O)([O-])OP(=O)([O-])OC[C@H]3O[C@@H](N4C=NC5=C4N=CN=C5N)[C@H](OP(=O)([O-])[O-])[C@@H]3O)[C@@H](O)[C@H]2O)C=CC1>>O=[N+]([O-])OC(CO)CO.O=N[O-].NC(=O)C1=CC=C[N+]([C@@H]2O[C@H](COP(=O)([O-])OP(=O)([O-])OC[C@H]3O[C@@H](N4C=NC5=C4N=CN=C5N)[C@H](OP(=O)([O-])[O-])[C@@H]3O)[C@@H](O)[C@H]2O)=C1
Status: approved, chemically balanced.
Cross-references: MetaCyc RXN-15252

Literature: PMID:9371434
